Ple1, Cytochrome P450 (MITE MITE0000176; uniprot A0A6S6QI82, genpept BCI98769.1)

Organism: Rhodocybe pseudopiperita
Cluster: pleuromutilin (MIBiG BGC0002181)
Cofactors: Heme, Fe

Reaction 1: hydroxylation. Hydroxylation, Ple1 catalyzed hydroxylation on the α position of the acetyl side chain
  C=C[C@]1(C)C[C@@H](OC(C)=O)[C@]2(C)[C@H](C)CC[C@]3(CCC(=O)[C@H]32)[C@@H](C)[C@@H]1O => C=C[C@]1(C)C[C@@H](OC(=O)CO)[C@]2(C)[C@H](C)CC[C@]3(CCC(=O)[C@H]32)[C@@H](C)[C@@H]1O
  reaction SMARTS: [#6:1]/[#6@:2]1(-[#6:26]-[#6@@:21](/[#8:22]-[#6:23](=[#8:25])-[#6:24])-[#6@:19]2(\[#6:20])-[#6@:12](/[#6:13])-[#6:11]-[#6:10]\[#6@:9]3(-[#6:17]-[#6:16]-[#6:15](=[#8:18])\[#6@:14]-3-2)-[#6@@:7](/[#6:8])-[#6@@:5]-1\[#8:6])-[#6:3]=[#6:4]>>[#6:1]/[#6@:2]1(-[#6:26]-[#6@@:21](/[#8:22]-[#6:23](=[#8:25])-[#6:24]-[#8])-[#6@:19]2(\[#6:20])-[#6@:12](/[#6:13])-[#6:11]-[#6:10]\[#6@:9]3(-[#6:17]-[#6:16]-[#6:15](=[#8:18])\[#6@:14]-3-2)-[#6@@:7](/[#6:8])-[#6@@:5]-1\[#8:6])-[#6:3]=[#6:4]
  evidence: Heterologous expression; doi:10.1038/s41467-017-01659-1, doi:10.1002/cbic.201700434

References: doi:10.1038/s41467-017-01659-1, doi:10.1002/cbic.201700434, doi:10.1038/srep25202